PSK2 (SGD:S000005405)
GO-CAM causal activity model. Organism: Saccharomyces cerevisiae S288C.

Annotated activities:
- PSK2 acts in regulation of (1->6)-beta-D-glucan biosynthetic process [genetic interaction: PMID 17531808]
- PSK2 acts in negative regulation of glycogen biosynthetic process [mutant phenotype: PMID 12372297]
- PSK2 acts in negative regulation of cytoplasmic translation (input ROK1) [mutant phenotype: PMID 26310304]
- PSK2 has protein serine/threonine kinase activity [mutant phenotype: PMID 12372297]
Other statements:
- PSK2 (located in cytoplasm) [high throughput direct assay: PMID 14562095]
- PSK2 (located in mitochondrion) [high throughput direct assay: PMID 14576278]